Reaction: 1D-myo-inositol 1,4-bisphosphate (MNXM1103941) + Diacylglycerol (homo sapiens, C18:2, C18:1) (MNXM146269) = 1-Phosphatidyl-1D-myo-inositol 4-phosphate (homo sapiens, C18:2, C18:1) (MNXM146482) + H2O (WATER)
Not balanced or not checked.
Compounds:
- 1D-myo-inositol 1,4-bisphosphate (MNXM1103941; chebi:58282), C6H10O12P2, charge -4, SMILES O=P([O-])([O-])O[C@H]1[C@H](O)[C@@H](O)[C@H](OP(=O)([O-])[O-])[C@@H](O)[C@H]1O
- Diacylglycerol (homo sapiens, C18:2, C18:1) (MNXM146269; biggM:dag_hs_18_2_18_1)
- 1-Phosphatidyl-1D-myo-inositol 4-phosphate (homo sapiens, C18:2, C18:1) (MNXM146482; biggM:pail4p_hs_18_2_18_1)
- H2O (WATER; mnx:WATER), H2O, charge 0, SMILES [H]O[H]

The same reaction in each source database:
- BiGG: H+ + 1D-myo-Inositol 1,4-bisphosphate + Diacylglycerol (homo sapiens, C18:2, C18:1) = H2O H2O + 1-Phosphatidyl-1D-myo-inositol 4-phosphate (homo sapiens, C18:2, C18:1)

Names: Phosphatidylinositol 4-phosphate phospholipase C (C18:2,C18:1)

Source identifiers: BiGG PI4PLC_18_2_18_1
MetaNetX MNXR102804
